Reaction: 2 hydron (CHEBI:15378) + 4-coumaroyl-CoA(4-) (CHEBI:57355) + 3 malonyl-CoA(5-) (CHEBI:57384) => 2',4,4',6'-tetrahydroxychalcone(1-) (CHEBI:77645) + 4 coenzyme A(4-) (CHEBI:57287) + 3 carbon dioxide (CHEBI:16526)

Catalytic residues:
- Phe215 (Phe215 in PDB 1cgk chain A, CATH 3.40.47.10): electrostatic destabiliser, polar/non-polar interaction
- His303 (His303 in PDB 1cgk chain A, CATH 3.40.47.10): electrostatic stabiliser, hydrogen bond donor
- Cys164 (Cys164 in PDB 1cgk chain A, CATH 3.40.47.10): activator, covalently attached, nucleofuge, nucleophile
- Asn336 (Asn336 in PDB 1cgk chain A, CATH 3.40.47.10): electrostatic stabiliser, hydrogen bond donor

Mechanism proposal 1 (rating 3 of 3): Binding of p-coumaroyl-CoA initiates the reaction. The thiolate of Cys164 attacks the thioester carbonyl, resulting in transfer of the coumaroyl moiety to the cysteine side chain. Asn336 hydrogen bonds with the thioester carbonyl, further stabilizing formation of the tetrahedral reaction intermediate. CoA then dissociates from the enzyme, leaving a coumaroyl-thioester at Cys164. Malonyl-CoA binds and positions the bridging carbon of the malonyl moiety near the carbonyl of the enzyme-bound coumaroyl thioester. Asn336 orients the thioester carbonyl of malonyl-CoA near His303 with Phe215, providing a nonpolar environment for the terminal carboxylate that facilitates decarboxylation. His303 and Asn336 interact with the substrate's thioester carbonyl, creating an efficient oxyanion hole that stabilizes the developing negative charge during the decarboxylation step through stabilization of the enol tautomer of the acetyl anion. Attack of the carbanion on the carbonyl of the enzyme-bound coumaroyl thioester releases the thiolate anion of Cys164 and transfers the coumaroyl group to the acetyl moiety of the CoA thioester. Hydrogen bonds from His303 and Asn336 would stabilize the tetrahedral transition state of this reaction. Recapture of the elongated coumaroyl-acetyl-diketide-CoA by Cys164 and release of CoA set the stage for two additional rounds of elongation, resulting in formation of the final tetraketide reaction intermediate. The final step in chalcone formation involves an intramolecular Claisen condensation encompassing the three acetate units derived from three malonyl-CoAs. During cyclization, the nucleophilic methylene group nearest the coumaroyl moiety attacks the carbonyl carbon of the thioester linked to Cys164. Ring closure is proposed to proceed through an internal proton transfer from the nucleophilic carbon to the carbonyl oxygen. Breakdown of this tetrahedral intermediate expels the newly cyclized ring system from Cys164. Subsequent aromatization of the trione ring through a second series of facile internal proton transfers yields chalcone.
Step 1. The anionic Cys164 attacks at the 4-coumaroyl-CoA thio-carbonyl, forming an anionic tetrahedral intermediate.
Step 2. The tetrahedral intermediate collapses, eliminating coenzyme A and foming a covalently bonded substrate-enzyme intermediate.
Step 3. The polar-nonpolar interaction of Phe215 and malonyl-CoA drives decarboxylation to form the enolate intermediate which is stabilised through hydrogen bonding with Asn336.
Step 4. The enolate intermediate attacks the thio-carbonyl, forming an anionic tetrahedral intermediate while extending the carbon chain by two units.
Step 5. The tetrahedral intermediate collapses, eliminating the Cys164 sidechain. The position of Phe215 postulates its involvement in driving the decomposition of the tetrahedral intermediate.
Step 6. Cys164 attacks at the thio-carbonyl, reforming an enzyme-substrate tetrahedral intermediate.
Step 7. The tetrahedral intermediate collapses, eliminating coenzyme A and forming the enzyme-bonded mono-ketide product.
Step 8. The polar-nonpolar interaction of Phe215 and malonyl-CoA drives decarboxylation to form the enolate intermediate which is stabilised through hydrogen bonding with Asn336.
Step 9. The enolate intermediate attacks the thio-carbonyl, forming an anionic tetrahedral intermediate while extending the carbon chain by two units.
Step 10. The tetrahedral intermediate collapses, eliminating the Cys164 sidechain. The position of Phe215 postulates its involvement in driving the decomposition of the tetrahedral intermediate.
Step 11. Cys164 attacks at the thio-carbonyl, reforming an enzyme-substrate tetrahedral intermediate.
Step 12. The tetrahedral intermediate collapses, eliminating coenzyme A and forming the enzyme-bonded mono-ketide product.
Step 13. The polar-nonpolar interaction of Phe215 and malonyl-CoA drives decarboxylation to form the enolate intermediate which is stabilised through hydrogen bonding with Asn336.
Step 14. The enolate intermediate attacks the thio-carbonyl, forming an anionic tetrahedral intermediate while extending the carbon chain by two units.
Step 15. The tetrahedral intermediate collapses, eliminating the Cys164 sidechain. The position of Phe215 postulates its involvement in driving the decomposition of the tetrahedral intermediate.
Step 16. Cys164 attacks at the thio-carbonyl, reforming an enzyme-substrate tetrahedral intermediate.
Step 17. The tetrahedral intermediate collapses, eliminating coenzyme A and forming the enzyme-bonded mono-ketide product.
Step 18. An intramolecular proton-rearrangment occurs during cyclisation.
Step 19. The Cys164 side chain is eliminated, resulting in the formation of a cyclic tri-ketide. In the absence of chalcone isomerase, the enzyme-bound polyketide undergoes non-stereospecific C-ring closure [DOI:10.1021/ja0027113]. The involvement of water in abstracting a proton, as shown here, is inferred.
Step 20. The triketide ring undergoes intramolecular proton transfer to give an aromatic ring.
Chemical components: bimolecular nucleophilic addition, intramolecular nucleophilic addition, cyclisation, enzyme-substrate complex formation, inferred reaction step, overall product formed, native state of enzyme regenerated, enzyme-substrate complex cleavage, intermediate collapse, intermediate formation, decarboxylation, overall reactant used, intramolecular rearrangement, elimination (not covered by the Ingold mechanisms), proton transfer, intramolecular elimination
References: doi:10.1021/ja0027113; (PMID:10426957); (PMID:7713888); (PMID:10653632); doi:10.1007/s00214-008-0495-7; (PMID:29496450)

The enzyme is naringenin-chalcone synthase (EC 2.3.1.74), M-CSA entry 355. Reference protein: CHS2 (P30074) of Medicago sativa (Alfalfa).
Chalcone synthase (CHS) is pivotal for the biosynthesis of flavonoid antimicrobial phytoalexins and anthocyanin pigments in plants. It produces chalcone by condensing one p-coumaroyl- and three malonyl-coenzyme A thioesters into a polyketide reaction intermediate that cyclises without the involvement of specific catalytic residues.
